MNXR178460: RXN0-5423.c

Reaction: N-ethylmaleimide + G6889-MONOMER = CPLX0-7716
Not balanced or not checked.
Compounds:
- N-ethylmaleimide (MNXM19697; chebi:44485), C6H7NO2, charge 0, SMILES CCN1C(=O)C=CC1=O
- G6889-MONOMER (MNXM521730; seedM:cpd29274)
- CPLX0-7716 (MNXM507148; seedM:cpd29139)

The same reaction in each source database:
- ModelSEED rxn28719 (RXN0-5423.c): N-Ethylmaleimide + G6889-MONOMER = CPLX0-7716
